Organism: Vibrio cholerae serotype O1 (strain ATCC 39315 / El Tor Inaba N16961)

Member: Glycerol-3-phosphate dehydrogenase [NAD(P)+], gene gpsA (VC_2651), UniProt Q9KNT0, EC 1.1.1.94
  dihydroxyacetone phosphate + NADH + H(+) => sn-glycerol 3-phosphate + NAD(+) [RHEA:11092]
  dihydroxyacetone phosphate + NADPH + H(+) => sn-glycerol 3-phosphate + NADP(+) [RHEA:11096]
  Location: Cytoplasm
  Evidence for the pathway: by sequence model

Pathway: glycerophospholipid metabolism (membrane lipid metabolism) in Vibrio cholerae serotype O1 (strain ATCC 39315 / El Tor Inaba N16961).
